Reactions of EC class no EC number outside named pathways (BKMS-react) (part 11 of 12)

1763. glucosamine 1,6-diphosphate + phosphoglucosamine mutase = alpha-D-glucosamine 1-phosphate + phosphorylated phosphoglucosamine mutase
   enzyme: no enzyme assigned
   note: natural substrates, protein
   ids: MetaCyc RXN0-7139
1764. [HPr protein]-Npi-phospho-L-histidine + dihydroxyacetone = [HPr]-L-histidine + glycerone phosphate
   enzyme: no enzyme assigned
   note: natural substrates, protein
   ids: MetaCyc RXN0-7169
1765. L-methionine-(R)-S-oxide + H2O + ATP = L-methionine-(R)-S-oxide + phosphate + H+ + ADP
   enzyme: no enzyme assigned
   note: natural substrates
   ids: MetaCyc RXN0-7185
1766. L-methionine-(S)-S-oxide + H2O + ATP = L-methionine-(S)-S-oxide + phosphate + H+ + ADP
   enzyme: no enzyme assigned
   note: natural substrates
   ids: MetaCyc RXN0-7186
1767. L-methionine + hydrogen peroxide = L-methionine-(S)-S-oxide + H2O
   enzyme: no enzyme assigned
   note: Free methionine is readily oxidized to methionine sulfoxide by many reactive oxygen species, including the two-electron acceptor hydrogen peroxide, as shown hereOxidation of L-methionine produces varying amounts of the two diastereoisomeric sulfoxides of L-methionine |CITS: [20259080]|; natural substrates
   ids: MetaCyc RXN0-7187
1768. L-methionine + hydrogen peroxide = L-methionine-(R)-S-oxide + H2O
   enzyme: no enzyme assigned
   note: Free methionine is readily oxidized to methionine sulfoxide by many reactive oxygen species, including the two-electron acceptor hydrogen peroxide, as shown hereOxidation of L-methionine produces varying amounts of the two diastereoisomeric sulfoxides of L-methionine |CITS: [20259080]|; natural substrates
   ids: MetaCyc RXN0-7188
1769. sugar alcohol = sugar alcohol
   enzyme: no enzyme assigned
   note: natural substrates, generic
   ids: MetaCyc RXN0-7189,TRANS-RXN0-608
1770. antimonous acid = antimonous acid
   enzyme: no enzyme assigned
   note: natural substrates
   ids: MetaCyc RXN0-7191,TRANS-RXN-454
1771. nucleoside = nucleoside
   enzyme: no enzyme assigned
   note: natural substrates, nucleotide
   ids: MetaCyc RXN0-7199,TRANS-RXN0-468
1772. nucleotide = nucleotide
   enzyme: no enzyme assigned
   note: natural substrates, nucleotide
   ids: MetaCyc RXN0-7200
1773. nucleotide sugar = nucleotide sugar
   enzyme: no enzyme assigned
   note: natural substrates, generic, nucleotide
   ids: MetaCyc RXN0-7201
1774. oligopeptide = oligopeptide
   enzyme: no enzyme assigned
   note: natural substrates, generic, polymer
   ids: MetaCyc RXN0-7202
1775. disaccharide = disaccharide
   enzyme: no enzyme assigned
   note: natural substrates
   ids: MetaCyc RXN0-7203
1776. trisaccharide = trisaccharide
   enzyme: no enzyme assigned
   note: natural substrates
   ids: MetaCyc RXN0-7204
1777. aromatic compound = aromatic compound
   enzyme: no enzyme assigned
   note: natural substrates
   ids: MetaCyc RXN0-7206
1778. monocarboxylate = monocarboxylate
   enzyme: no enzyme assigned
   note: natural substrates
   ids: MetaCyc RXN0-7207
1779. sugar phosphate = sugar phosphate
   enzyme: no enzyme assigned
   note: natural substrates, generic
   ids: MetaCyc RXN0-7208
1780. sugar = sugar
   enzyme: no enzyme assigned
   note: natural substrates, generic
   ids: MetaCyc RXN0-7209
1781. glycoside = glycoside
   enzyme: no enzyme assigned
   note: natural substrates
   ids: MetaCyc RXN0-7210
1782. organophosphorus compound = organophosphorus compound
   enzyme: no enzyme assigned
   note: natural substrates
   ids: MetaCyc RXN0-7211
1783. H+ + lactulose = H+ + lactulose
   enzyme: no enzyme assigned
   note: natural substrates
   ids: MetaCyc RXN0-7215
1784. H+ + 3-O-beta-D-galactopyranosyl-D-arabinose = H+ + 3-O-beta-D-galactopyranosyl-D-arabinose
   enzyme: no enzyme assigned
   note: natural substrates
   ids: MetaCyc RXN0-7217
1785. L-galactose + H+ = L-galactose + H+
   enzyme: no enzyme assigned
   note: natural substrates
   ids: MetaCyc RXN0-7222
1786. electron-transfer quinone + (S)-2-hydroxybutanoate = electron-transfer quinol + 2-oxobutanoate
   enzyme: no enzyme assigned
   note: natural substrates
   ids: MetaCyc RXN0-7227
1787. electron-transfer quinone + betaine aldehyde hydrate = electron-transfer quinol + H+ + glycine betaine
   enzyme: no enzyme assigned
   note: natural substrates
   ids: MetaCyc RXN0-7231
1788. medium chain fatty acid = medium chain fatty acid
   enzyme: no enzyme assigned
   note: natural substrates
   ids: MetaCyc RXN0-7241
1789. aldonate = aldonate
   enzyme: no enzyme assigned
   note: natural substrates
   ids: MetaCyc RXN0-7242
1790. hydroxylated carboxylate = hydroxylated carboxylate
   enzyme: no enzyme assigned
   note: natural substrates
   ids: MetaCyc RXN0-7243
1791. amine = amine
   enzyme: no enzyme assigned
   note: natural substrates
   ids: MetaCyc RXN0-7244
1792. amide = amide
   enzyme: no enzyme assigned
   note: natural substrates
   ids: MetaCyc RXN0-7245
1793. lactone = lactone
   enzyme: no enzyme assigned
   note: natural substrates
   ids: MetaCyc RXN0-7246
1794. aldehyde = aldehyde
   enzyme: no enzyme assigned
   note: natural substrates
   ids: MetaCyc RXN0-7247
1795. phosphatidylethanolamine + glycerol = phosphatidylglycerol + ethanolamine
   enzyme: no enzyme assigned
   note: natural substrates, generic
   ids: MetaCyc RXN0-7272
1796. 1,N6-ethenoadenine in DNA + 2-oxoglutarate + dioxygen + H2O = adenine in DNA + glyoxal + succinate + CO2
   enzyme: no enzyme assigned
   note: natural substrates, nucleotide
   ids: MetaCyc RXN0-7275
1797. [reduced DsbG protein] + protein with incorrect disulfide bonds = [oxidized DsbG protein] + protein with reduced L-cysteine residues
   enzyme: no enzyme assigned
   note: In this reaction the DsbG protein sulfenyl reductase acts as a disulfide isomerase to reduce a periplasmic protein that contains incorrect disulfide bonds; the product of the reaction 'a protein with reduced sulfide groups' then becomes available as a substrate for the thiol:disulfide oxidoreductase |FRAME: MONOMER0-4152 "DsbA"|.; natural substrates, generic, protein
   ids: MetaCyc RXN0-7312
1798. coproporphyrinogen III + hydrogen peroxide = coproporphyrin III + H2O
   enzyme: no enzyme assigned
   note: natural substrates
   ids: MetaCyc RXN0-7325
1799. 5'-NAD-capped-[RNA] + H2O = 5'-phospho-adenosine-[RNA] + beta-nicotinamide D-ribonucleotide + H+
   enzyme: no enzyme assigned
   note: natural substrates, nucleotide
   ids: MetaCyc RXN0-7346
1800. uridine34 in tRNA + dioxygen = 5-hydroxyuridine34 in tRNA
   enzyme: no enzyme assigned
   note: natural substrates, nucleotide
   ids: MetaCyc RXN0-7349
1801. Cu2+ + dioxygen + NADH = Cu+ + H2O + NAD+
   enzyme: no enzyme assigned
   note: natural substrates
   ids: MetaCyc RXN0-7363
1802. enterobacterial common antigen + alpha-D-Fuc4NAc-(1rarr4)-beta-D-ManNAcA-(1rarr4)-GlcNAc-PP-Und = enterobacterial common antigen + di-trans,octa-cis-undecaprenyl diphosphate
   enzyme: no enzyme assigned
   note: natural substrates, protein
   ids: MetaCyc RXN0-7383
1803. ATP + mRNA + H2O = 5'-Ap4-capped-[RNA] + diphosphate
   enzyme: no enzyme assigned
   note: natural substrates, nucleotide
   ids: MetaCyc RXN0-7397
1804. 6-hydroxyaminopurine + reduced two electron carrier = adenine + H2O + oxidized electron carrier
   enzyme: no enzyme assigned
   note: natural substrates, generic
   ids: MetaCyc RXN0-7398
1805. protein aggregate + ATP + H2O = unfolded protein + ADP + phosphate + H+
   enzyme: no enzyme assigned
   note: natural substrates, protein
   ids: MetaCyc RXN185E-10
1806. indole-3-carbaldehyde + L-cysteine = S-indole-L-cysteine
   enzyme: no enzyme assigned
   note: natural substrates
   ids: MetaCyc RXN1F-13
1807. H+ + Pb2+ = H+ + Pb2+
   enzyme: no enzyme assigned
   note: natural substrates
   ids: MetaCyc RXN1G01-61
1808. O-acetyl-L-serine + acetyl-CoA = N,O-bisacetyl-L-serine + coenzyme A + H+
   enzyme: no enzyme assigned
   note: natural substrates
   ids: MetaCyc RXN1R65-39
1809. 2-oxo-3-(phosphooxy)propyl 8-methyl-3-oxodecanoate = [4-(6-methyloctanoyl)-5-oxo-2H-furan-3-yl]methyl phosphate + H2O
   enzyme: no enzyme assigned
   note: natural substrates
   ids: MetaCyc RXN1UA-67
1810. 2-oxo-3-(phosphooxy)propyl 3-oxodecanoate = (4-octanoyl-5-oxo-2H-furan-3-yl)methyl phosphate + H2O
   enzyme: no enzyme assigned
   note: natural substrates
   ids: MetaCyc RXN1UA-69
1811. oxidized cytochrome c6 + e- = reduced cytochrome c6
   enzyme: no enzyme assigned
   note: natural substrates, generic, protein
   ids: MetaCyc RXN1YI0-19
1812. (7R,8S)-diaminononanoate + CO2 = (7R,8S)-8-amino-7-(carboxyamino)nonanoate + H+
   enzyme: no enzyme assigned
   note: natural substrates
   ids: MetaCyc RXN1ZN3-9
1813. choline + ATP + H2O = choline + ADP + phosphate + H+
   enzyme: no enzyme assigned
   note: natural substrates
   ids: MetaCyc RXN2B4Q-40
1814. Coalpha-[alpha-(adenin-7-yl)]-Cobeta-adenosylcobamide + alpha-ribazole 5'-phosphate = adenosylcobalamin 5'-phosphate + adenosine
   enzyme: no enzyme assigned
   note: Represents the direct remodeling of pseudocobalamin to cobalamin catalysed by |FRAME: TAX-666| CobS which attaches the DMB-ribose-5'-P substrate to cobinamide-5-phosphate derived from pseudocobalamin |CITS: [34031037]|; natural substrates
   ids: MetaCyc RXN2G6Z-16
1815. ubiquinol-6 + oxidized electron carrier = ubiquinone-6 + reduced two electron carrier
   enzyme: no enzyme assigned
   note: natural substrates, generic
   ids: MetaCyc RXN3O-117
1816. H+ + antimonous acid = H+ + antimonous acid
   enzyme: no enzyme assigned
   note: natural substrates
   ids: MetaCyc RXN3O-9786
1817. copper-bound copper ligand = copper-bound copper ligand
   enzyme: no enzyme assigned
   note: natural substrates
   ids: MetaCyc RXN3O-9805
1818. D-mannose = D-mannose
   enzyme: no enzyme assigned
   note: natural substrates
   ids: MetaCyc RXN3O-9899
1819. xylitol = xylitol
   enzyme: no enzyme assigned
   note: natural substrates
   ids: MetaCyc RXN3O-9904
1820. 24,25-dihydrolanosterol + dioxygen + reduced [NADPH-hemoprotein reductase] = 4,4-dimethyl-14alpha-hydroxymethyl-5alpha-cholesta-8-en-3beta-ol + H2O + oxidized [NADPH-hemoprotein reductase]
   enzyme: no enzyme assigned
   note: natural substrates, generic, protein
   ids: MetaCyc RXN66-11
1821. 4,4-dimethyl-14alpha-hydroxymethyl-5alpha-cholesta-8-en-3beta-ol + dioxygen + reduced [NADPH-hemoprotein reductase] = 4,4-dimethyl-14alpha-formyl-5alpha-cholesta-8-en-3beta-ol + H2O + oxidized [NADPH-hemoprotein reductase]
   enzyme: no enzyme assigned
   note: natural substrates, generic, protein
   ids: MetaCyc RXN66-12
1822. 4,4-dimethyl-14alpha-formyl-5alpha-cholesta-8-en-3beta-ol + dioxygen + reduced [NADPH-hemoprotein reductase] = 4,4-dimethyl-5-alpha-cholesta-8,14-dien-3-beta-ol + formate + H2O + oxidized [NADPH-hemoprotein reductase] + H+
   enzyme: no enzyme assigned
   note: natural substrates, generic, protein
   ids: MetaCyc RXN66-13
1823. 4,4-dimethyl-5alpha-cholesta-8-en-3beta-ol + dioxygen + ferrocytochrome b5 + H+ = 4alpha-hydroxymethyl-4beta-methyl-5alpha-cholesta-8-en-3beta-ol + H2O + ferricytochrome b5
   enzyme: no enzyme assigned
   note: natural substrates, protein
   ids: MetaCyc RXN66-15
1824. 4alpha-hydroxymethyl-4beta-methyl-5alpha-cholesta-8-en-3beta-ol + dioxygen + ferrocytochrome b5 + H+ = 4alpha-formyl-4beta-methyl-5alpha-cholesta-8-en-3beta-ol + H2O + ferricytochrome b5
   enzyme: no enzyme assigned
   note: natural substrates, protein
   ids: MetaCyc RXN66-16
1825. 4alpha-formyl-4beta-methyl-5alpha-cholesta-8-en-3beta-ol + dioxygen + ferrocytochrome b5 + H+ = 4alpha-carboxy-4beta-methyl-5alpha-cholesta-8-en-3beta-ol + H2O + ferricytochrome b5
   enzyme: no enzyme assigned
   note: natural substrates, protein
   ids: MetaCyc RXN66-17
1826. 4alpha-methyl-5alpha-cholesta-8-en-3-ol + dioxygen + ferrocytochrome b5 + H+ = 4alpha-hydroxymethyl-5alpha-cholesta-8-en-3beta-ol + H2O + ferricytochrome b5
   enzyme: no enzyme assigned
   note: natural substrates, protein
   ids: MetaCyc RXN66-20
1827. 4alpha-hydroxymethyl-5alpha-cholesta-8-en-3beta-ol + dioxygen + ferrocytochrome b5 + H+ = 4alpha-formyl-5alpha-cholesta-8-en-3beta-ol + H2O + ferricytochrome b5
   enzyme: no enzyme assigned
   note: natural substrates, protein
   ids: MetaCyc RXN66-21
1828. 4alpha-formyl-5alpha-cholesta-8-en-3beta-ol + dioxygen + ferrocytochrome b5 + H+ = 4alpha-carboxy-5alpha-cholesta-8-en-3beta-ol + H2O + ferricytochrome b5
   enzyme: no enzyme assigned
   note: natural substrates, protein
   ids: MetaCyc RXN66-22
1829. lanosterol + reduced [NADPH-hemoprotein reductase] + dioxygen = 30-hydroxylanosterol + oxidized [NADPH-hemoprotein reductase] + H2O
   enzyme: no enzyme assigned
   note: natural substrates, generic, polymer, protein
   ids: MetaCyc RXN66-303
1830. 30-hydroxylanosterol + reduced [NADPH-hemoprotein reductase] + dioxygen = 30-oxolanosterol + oxidized [NADPH-hemoprotein reductase] + H2O
   enzyme: no enzyme assigned
   note: natural substrates, generic, polymer, protein
   ids: MetaCyc RXN66-304
1831. 30-oxolanosterol + reduced [NADPH-hemoprotein reductase] + dioxygen = 4,4-dimethyl-5-alpha-cholesta-8,14,24-trien-3-beta-ol + oxidized [NADPH-hemoprotein reductase] + H2O + formate + H+
   enzyme: no enzyme assigned
   note: natural substrates, generic, protein
   ids: MetaCyc RXN66-305
1832. 14-demethyllanosterol + ferrocytochrome b5 + dioxygen + H+ = 4alpha-hydroxymethyl-4beta-methyl-5alpha-cholesta-8,24-dien-3beta-ol + ferricytochrome b5 + H2O
   enzyme: no enzyme assigned
   note: natural substrates, protein
   ids: MetaCyc RXN66-310
1833. 4alpha-hydroxymethyl-4beta-methyl-5alpha-cholesta-8,24-dien-3beta-ol + ferrocytochrome b5 + dioxygen + H+ = 4alpha-formyl-4beta-methyl-5alpha-cholesta-8,24-dien-3beta-ol + ferricytochrome b5 + H2O
   enzyme: no enzyme assigned
   note: natural substrates, protein
   ids: MetaCyc RXN66-311
1834. 4alpha-formyl-4beta-methyl-5alpha-cholesta-8,24-dien-3beta-ol + ferrocytochrome b5 + dioxygen + H+ = 4alpha-carboxy-4beta-methyl-5alpha-cholesta-8,24-dien-3beta-ol + ferricytochrome b5 + H2O
   enzyme: no enzyme assigned
   note: natural substrates, protein
   ids: MetaCyc RXN66-312
1835. 4alpha-methyl-zymosterol + ferrocytochrome b5 + dioxygen + H+ = 4alpha-hydroxymethyl-5alpha-cholesta-8,24-dien-3beta-ol + ferricytochrome b5 + H2O
   enzyme: no enzyme assigned
   note: natural substrates, protein
   ids: MetaCyc RXN66-315
1836. 4alpha-hydroxymethyl-5alpha-cholesta-8,24-dien-3beta-ol + ferrocytochrome b5 + dioxygen + H+ = 4alpha-formyl-5alpha-cholesta-8,24-dien-3beta-ol + ferricytochrome b5 + H2O
   enzyme: no enzyme assigned
   note: natural substrates, protein
   ids: MetaCyc RXN66-316
1837. 4alpha-formyl-5alpha-cholesta-8,24-dien-3beta-ol + ferrocytochrome b5 + dioxygen + H+ = 4alpha-carboxy-5alpha-cholesta-8,24-dien-3beta-ol + ferricytochrome b5 + H2O
   enzyme: no enzyme assigned
   note: natural substrates, protein
   ids: MetaCyc RXN66-317
1838. simvastatin lactone + H2O = simvastatin acid + H+
   enzyme: no enzyme assigned
   note: natural substrates
   ids: MetaCyc RXN66-332
1839. L-phenylalanine = L-phenylalanine
   enzyme: no enzyme assigned
   note: natural substrates
   ids: MetaCyc RXN66-445
1840. L-tyrosine = L-tyrosine
   enzyme: no enzyme assigned
   note: natural substrates
   ids: MetaCyc RXN66-446
1841. L-leucine = L-leucine
   enzyme: no enzyme assigned
   note: natural substrates
   ids: MetaCyc RXN66-447
1842. L-arginine = L-arginine
   enzyme: no enzyme assigned
   note: natural substrates
   ids: MetaCyc RXN66-448
1843. L-tryptophan = L-tryptophan
   enzyme: no enzyme assigned
   note: natural substrates
   ids: MetaCyc RXN66-449
1844. (3R,5S)-3-hydroxy-1-pyrroline-5-carboxylate + e- + H+ = trans-4-hydroxy-L-proline
   enzyme: no enzyme assigned
   note: natural substrates
   ids: MetaCyc RXN66-541
1845. oxidized electron-transfer flavoprotein + e- + H+ = reduced electron-transfer flavoprotein
   enzyme: no enzyme assigned
   note: natural substrates, generic, protein
   ids: MetaCyc RXN66-548
1846. 5-hydroxyuridine34 in tRNA + S-adenosyl-L-methionine = 5-methoxyuridine34 in tRNA + S-adenosyl-L-homocysteine + H+
   enzyme: no enzyme assigned
   note: natural substrates, nucleotide
   ids: MetaCyc RXN8J2-148
1847. H+ + (E)-5-(methylsulfanyl)pentanal oxime + NADPH + dioxygen + L-cysteine = (Z)-1-(L-cystein-S-yl)-N-hydroxy-omega-(methylsulfanyl)pentan-1-imine + NADP+ + H2O
   enzyme: no enzyme assigned
   note: natural substrates
   ids: MetaCyc RXNQT-4314
1848. H+ + (E)-6-(methylsulfanyl)hexanal oxime + NADPH + dioxygen + L-cysteine = (Z)-1-(L-cystein-S-yl)-N-hydroxy-omega-(methylsulfanyl)hexan-1-imine + NADP+ + H2O
   enzyme: no enzyme assigned
   note: natural substrates
   ids: MetaCyc RXNQT-4315
1849. H+ + (E)-7-(methyltsulfanyl)heptanal oxime + NADPH + dioxygen + L-cysteine = (Z)-1-(L-cystein-S-yl)-N-hydroxy-omega-(methylsulfanyl)heptan-1-imine + NADP+ + H2O
   enzyme: no enzyme assigned
   note: natural substrates
   ids: MetaCyc RXNQT-4316
1850. H+ + (E)-8-(methylsulfanyl)octanal oxime + NADPH + dioxygen + L-cysteine = (Z)-1-(L-cystein-S-yl)-N-hydroxy-omega-(methylsulfanyl)octan-1-imine + NADP+ + H2O
   enzyme: no enzyme assigned
   note: natural substrates
   ids: MetaCyc RXNQT-4317
1851. H+ + (E)-9-(methylsulfanyl)nonanal oxime + NADPH + dioxygen + L-cysteine = (Z)-1-(L-cystein-S-yl)-N-hydroxy-omega-(methylsulfanyl)nonan-1-imine + NADP+ + H2O
   enzyme: no enzyme assigned
   note: natural substrates
   ids: MetaCyc RXNQT-4318
1852. sulfate + H+ + e- = thiosulfate + H2O
   enzyme: no enzyme assigned
   note: natural substrates
   ids: MetaCyc SOXA-FDENIT-RXN
1853. formate = formate
   enzyme: no enzyme assigned
   note: natural substrates
   ids: MetaCyc TRANS-RXN-1
1854. Na+ + H+ = H+ + Na+
   enzyme: no enzyme assigned
   note: natural substrates
   ids: MetaCyc TRANS-RXN-101
1855. H+ + (S)-lactate = H+ + (S)-lactate
   enzyme: no enzyme assigned
   note: natural substrates
   ids: MetaCyc TRANS-RXN-104
1856. H+ + glycolate = H+ + glycolate
   enzyme: no enzyme assigned
   note: natural substrates
   ids: MetaCyc TRANS-RXN-105
1857. succinate + fumarate = fumarate + succinate
   enzyme: no enzyme assigned
   note: natural substrates
   ids: MetaCyc TRANS-RXN-106
1858. succinate + (S)-malate = (S)-malate + succinate
   enzyme: no enzyme assigned
   note: natural substrates
   ids: MetaCyc TRANS-RXN-106B
1859. H+ + nucleoside = H+ + nucleoside
   enzyme: no enzyme assigned
   note: natural substrates, nucleotide
   ids: MetaCyc TRANS-RXN-108
1860. H+ + adenosine = H+ + adenosine
   enzyme: no enzyme assigned
   note: natural substrates
   ids: MetaCyc TRANS-RXN-108A
1861. H+ + cytidine = H+ + cytidine
   enzyme: no enzyme assigned
   note: natural substrates
   ids: MetaCyc TRANS-RXN-108B
1862. H+ + 2'-deoxyadenosine = H+ + 2'-deoxyadenosine
   enzyme: no enzyme assigned
   note: natural substrates
   ids: MetaCyc TRANS-RXN-108C
1863. H+ + 2'-deoxycytidine = H+ + 2'-deoxycytidine
   enzyme: no enzyme assigned
   note: natural substrates
   ids: MetaCyc TRANS-RXN-108D
1864. H+ + 2'-deoxyinosine = H+ + 2'-deoxyinosine
   enzyme: no enzyme assigned
   note: natural substrates
   ids: MetaCyc TRANS-RXN-108E
1865. H+ + 2'-deoxyuridine = H+ + 2'-deoxyuridine
   enzyme: no enzyme assigned
   note: natural substrates
   ids: MetaCyc TRANS-RXN-108F
1866. H+ + inosine = H+ + inosine
   enzyme: no enzyme assigned
   note: natural substrates
   ids: MetaCyc TRANS-RXN-108G
1867. H+ + thymidine = H+ + thymidine
   enzyme: no enzyme assigned
   note: natural substrates
   ids: MetaCyc TRANS-RXN-108H
1868. H+ + uridine = H+ + uridine
   enzyme: no enzyme assigned
   note: natural substrates
   ids: MetaCyc TRANS-RXN-108I
1869. H+ + 2-dehydro-3-deoxy-D-gluconate = H+ + 2-dehydro-3-deoxy-D-gluconate
   enzyme: no enzyme assigned
   note: natural substrates
   ids: MetaCyc TRANS-RXN-113
1870. H+ + phosphate = H+ + phosphate
   enzyme: no enzyme assigned
   note: natural substrates
   ids: MetaCyc TRANS-RXN-114
1871. H+ + cytosine = H+ + cytosine
   enzyme: no enzyme assigned
   note: natural substrates
   ids: MetaCyc TRANS-RXN-116
1872. Na+ + (R)-pantothenate = Na+ + (R)-pantothenate
   enzyme: no enzyme assigned
   note: natural substrates
   ids: MetaCyc TRANS-RXN-117
1873. Na+ + L-proline = Na+ + L-proline
   enzyme: no enzyme assigned
   note: natural substrates
   ids: MetaCyc TRANS-RXN-118
1874. H+ + succinate = H+ + succinate
   enzyme: no enzyme assigned
   note: natural substrates
   ids: MetaCyc TRANS-RXN-121
1875. H+ + (S)-malate = H+ + (S)-malate
   enzyme: no enzyme assigned
   note: natural substrates
   ids: MetaCyc TRANS-RXN-121A
1876. H+ + orotate = H+ + orotate
   enzyme: no enzyme assigned
   note: natural substrates
   ids: MetaCyc TRANS-RXN-121C
1877. Na+ + L-glutamate = Na+ + L-glutamate
   enzyme: no enzyme assigned
   note: natural substrates
   ids: MetaCyc TRANS-RXN-122
1878. H+ + L-aspartate = H+ + L-aspartate
   enzyme: no enzyme assigned
   note: natural substrates
   ids: MetaCyc TRANS-RXN-122A
1879. D-galacturonate + H+ = D-galacturonate + H+
   enzyme: no enzyme assigned
   note: natural substrates
   ids: MetaCyc TRANS-RXN-123
1880. Na+ + L-alanine = Na+ + L-alanine
   enzyme: no enzyme assigned
   note: natural substrates
   ids: MetaCyc TRANS-RXN-125
1881. Na+ + L-isoleucine = Na+ + L-isoleucine
   enzyme: no enzyme assigned
   note: natural substrates
   ids: MetaCyc TRANS-RXN-126
1882. Na+ + L-valine = Na+ + L-valine
   enzyme: no enzyme assigned
   note: natural substrates
   ids: MetaCyc TRANS-RXN-126A
1883. Na+ + L-leucine = Na+ + L-leucine
   enzyme: no enzyme assigned
   note: natural substrates
   ids: MetaCyc TRANS-RXN-126B
1884. L-tartrate + succinate = L-tartrate + succinate
   enzyme: no enzyme assigned
   note: natural substrates
   ids: MetaCyc TRANS-RXN-127
1885. Na+ + H+ = Na+ + H+
   enzyme: no enzyme assigned
   note: natural substrates
   ids: MetaCyc TRANS-RXN-129
1886. H+ + Na+ = Na+ + H+
   enzyme: no enzyme assigned
   note: natural substrates
   ids: MetaCyc TRANS-RXN-130
1887. H+ + uracil = H+ + uracil
   enzyme: no enzyme assigned
   note: natural substrates
   ids: MetaCyc TRANS-RXN-132
1888. nitrite = nitrite
   enzyme: no enzyme assigned
   note: natural substrates
   ids: MetaCyc TRANS-RXN-137
1889. cyanate = cyanate
   enzyme: no enzyme assigned
   note: natural substrates
   ids: MetaCyc TRANS-RXN-14
1890. Mg2+ = Mg2+
   enzyme: no enzyme assigned
   note: natural substrates
   ids: MetaCyc TRANS-RXN-141
1891. Co2+ = Co2+
   enzyme: no enzyme assigned
   note: natural substrates
   ids: MetaCyc TRANS-RXN-141A,TRANS-RXN0-585
1892. Ni2+ = Ni2+
   enzyme: no enzyme assigned
   note: natural substrates
   ids: MetaCyc TRANS-RXN-141B,TRANS-RXN0-584
1893. H+ + indole = H+ + indole
   enzyme: no enzyme assigned
   note: natural substrates
   ids: MetaCyc TRANS-RXN-142
1894. Ca2+ = Ca2+
   enzyme: no enzyme assigned
   note: natural substrates
   ids: MetaCyc TRANS-RXN-144
1895. beta-D-Galf-(1rarr6)-alpha-D-Glc-(1rarr3)-alpha-L-Rha-(1rarr3)-alpha-D-GlcNAc-PP-Und = beta-D-Galf-(1rarr6)-alpha-D-Glc-(1rarr3)-alpha-L-Rha-(1rarr3)-alpha-D-GlcNAc-PP-Und
   enzyme: no enzyme assigned
   note: natural substrates
   ids: MetaCyc TRANS-RXN-146
1896. H+ + D-galactonate = H+ + D-galactonate
   enzyme: no enzyme assigned
   note: natural substrates
   ids: MetaCyc TRANS-RXN-16
1897. H+ + L-glutamate = H+ + L-glutamate
   enzyme: no enzyme assigned
   note: natural substrates
   ids: MetaCyc TRANS-RXN-162
1898. siderophore-bound Fe(III) + H+ = siderophore-bound Fe(III) + H+
   enzyme: no enzyme assigned
   note: natural substrates
   ids: MetaCyc TRANS-RXN-172
1899. H+ + L-idonate = L-idonate + H+
   enzyme: no enzyme assigned
   note: natural substrates
   ids: MetaCyc TRANS-RXN-181A
1900. K+ = K+
   enzyme: no enzyme assigned
   note: natural substrates; This reaction was created with the limited subcellular localization terms and the term 'unknown space' will be replaced with the appropriate plantontology term, when the PO ontology becomes avialable. This transport is specific to xylem cells, K+ is released into the xylem.
   ids: MetaCyc TRANS-RXN-185,TRANS-RXN-186,TRANS-RXN-187,TRANS-RXN-190
1901. K+ + Na+ = K+ + Na+
   enzyme: no enzyme assigned
   note: natural substrates
   ids: MetaCyc TRANS-RXN-188
1902. Na+ = Na+
   enzyme: no enzyme assigned
   note: natural substrates
   ids: MetaCyc TRANS-RXN-189,TRANS-RXN-505
1903. purine + H+ = purine + H+
   enzyme: no enzyme assigned
   note: natural substrates
   ids: MetaCyc TRANS-RXN-195
1904. adenine + H+ = adenine + H+
   enzyme: no enzyme assigned
   note: natural substrates
   ids: MetaCyc TRANS-RXN-198,TRANS-RXN0-447
1905. H+ + cytosine = cytosine + H+
   enzyme: no enzyme assigned
   note: natural substrates
   ids: MetaCyc TRANS-RXN-199
1906. trans-zeatin + H+ = trans-zeatin + H+
   enzyme: no enzyme assigned
   note: natural substrates
   ids: MetaCyc TRANS-RXN-200
1907. cis-zeatin + H+ = cis-zeatin + H+
   enzyme: no enzyme assigned
   note: natural substrates
   ids: MetaCyc TRANS-RXN-201
1908. caffeine + H+ = caffeine + H+
   enzyme: no enzyme assigned
   note: natural substrates
   ids: MetaCyc TRANS-RXN-202
1909. adenosine + H+ = adenosine + H+
   enzyme: no enzyme assigned
   note: natural substrates
   ids: MetaCyc TRANS-RXN-203
1910. trans-zeatin riboside + H+ = trans-zeatin riboside + H+
   enzyme: no enzyme assigned
   note: natural substrates
   ids: MetaCyc TRANS-RXN-204
1911. cis-zeatin riboside + H+ = cis-zeatin riboside + H+
   enzyme: no enzyme assigned
   note: natural substrates
   ids: MetaCyc TRANS-RXN-205
1912. peptide antibiotic + H+ = peptide antibiotic + H+
   enzyme: no enzyme assigned
   note: natural substrates, generic
   ids: MetaCyc TRANS-RXN-205A
1913. urate + H+ = urate + H+
   enzyme: no enzyme assigned
   note: natural substrates
   ids: MetaCyc TRANS-RXN-207,TRANS-RXN0-530
1914. L-ascorbate + H+ = L-ascorbate + H+
   enzyme: no enzyme assigned
   note: natural substrates
   ids: MetaCyc TRANS-RXN-208
1915. D-glyceraldehyde 3-phosphate + phosphate = D-glyceraldehyde 3-phosphate + phosphate
   enzyme: no enzyme assigned
   note: This reaction is catalyzed by a transporter that is located on the chloroplastidic membrane and carries the transport of phosphate and triose phosphate from within the chloroplast into the cytosol. The cellular location extracellular space will be replaced with the appropriate term after the PO ontologies become available.; natural substrates
   ids: MetaCyc TRANS-RXN-209
1916. phosphoenolpyruvate + phosphate = phosphate + phosphoenolpyruvate
   enzyme: no enzyme assigned
   note: This reaction is catalyzed by a transporter located on the chlorplasditic membrane, that enable the transport of phosphoenopyruvate from within the cytosol to the plastid. The appropriate cellular compartment will be replaced after the plant ontologies become available.; natural substrates
   ids: MetaCyc TRANS-RXN-210
1917. L-glutamate + L-cystine = L-cystine + L-glutamate
   enzyme: no enzyme assigned
   note: natural substrates
   ids: MetaCyc TRANS-RXN-211
1918. formate + oxalate = formate + oxalate
   enzyme: no enzyme assigned
   note: natural substrates
   ids: MetaCyc TRANS-RXN-213
1919. phosphate + sn-glycerol 3-phosphate = phosphate + sn-glycerol 3-phosphate
   enzyme: no enzyme assigned
   note: natural substrates
   ids: MetaCyc TRANS-RXN-22
1920. (S)-malate = (S)-malate
   enzyme: no enzyme assigned
   note: natural substrates
   ids: MetaCyc TRANS-RXN-224,TRANS-RXN-225
1921. L-citrulline = L-citrulline
   enzyme: no enzyme assigned
   note: natural substrates
   ids: MetaCyc TRANS-RXN-227
1922. H+ + 2-oxoglutarate = H+ + 2-oxoglutarate
   enzyme: no enzyme assigned
   note: natural substrates
   ids: MetaCyc TRANS-RXN-23
1923. L-ornithine = L-ornithine
   enzyme: no enzyme assigned
   note: natural substrates
   ids: MetaCyc TRANS-RXN-230
1924. L-glutamate = L-glutamate
   enzyme: no enzyme assigned
   note: natural substrates
   ids: MetaCyc TRANS-RXN-232,TRANS-RXN-234
1925. L-glutamine = L-glutamine
   enzyme: no enzyme assigned
   note: natural substrates
   ids: MetaCyc TRANS-RXN-233
1926. Mn2+ + H+ = Mn2+ + H+
   enzyme: no enzyme assigned
   note: natural substrates
   ids: MetaCyc TRANS-RXN-241,TRANS-RXN-478
1927. H+ + L-homoserine = H+ + L-homoserine
   enzyme: no enzyme assigned
   note: natural substrates
   ids: MetaCyc TRANS-RXN-242
1928. L-homoserine lactone + H+ = L-homoserine lactone + H+
   enzyme: no enzyme assigned
   note: natural substrates
   ids: MetaCyc TRANS-RXN-242A
1929. ATP + ADP + phosphate = ATP + ADP + phosphate
   enzyme: no enzyme assigned
   note: natural substrates
   ids: MetaCyc TRANS-RXN-243
1930. sucrose + H+ = sucrose + H+
   enzyme: no enzyme assigned
   note: natural substrates
   ids: MetaCyc TRANS-RXN-244
1931. salicin + H+ = salicin + H+
   enzyme: no enzyme assigned
   note: natural substrates
   ids: MetaCyc TRANS-RXN-246
1932. arbutin + H+ = arbutin + H+
   enzyme: no enzyme assigned
   note: natural substrates
   ids: MetaCyc TRANS-RXN-247
1933. N-acetylneuraminate + H+ = N-acetylneuraminate + H+
   enzyme: no enzyme assigned
   note: natural substrates
   ids: MetaCyc TRANS-RXN-25
1934. H+ + nitrite = H+ + nitrite
   enzyme: no enzyme assigned
   note: natural substrates
   ids: MetaCyc TRANS-RXN-26
1935. 4-aminobutanoate + L-glutamate = L-glutamate + 4-aminobutanoate
   enzyme: no enzyme assigned
   note: natural substrates
   ids: MetaCyc TRANS-RXN-261
1936. H+ + L-asparagine = H+ + L-asparagine
   enzyme: no enzyme assigned
   note: natural substrates
   ids: MetaCyc TRANS-RXN-262
1937. aromatic amino acid = aromatic amino acid
   enzyme: no enzyme assigned
   note: natural substrates, generic
   ids: MetaCyc TRANS-RXN-265
1938. cystine = cystine
   enzyme: no enzyme assigned
   note: natural substrates
   ids: MetaCyc TRANS-RXN-267
1939. H+ + shikimate = H+ + shikimate
   enzyme: no enzyme assigned
   note: natural substrates
   ids: MetaCyc TRANS-RXN-27
1940. FAD = FAD
   enzyme: no enzyme assigned
   note: natural substrates
   ids: MetaCyc TRANS-RXN-272
1941. 2-nitroimidazole = 2-nitroimidazole
   enzyme: no enzyme assigned
   note: natural substrates
   ids: MetaCyc TRANS-RXN-273
1942. magnesium hydrogenphosphate + H+ = magnesium hydrogenphosphate + H+
   enzyme: no enzyme assigned
   note: natural substrates
   ids: MetaCyc TRANS-RXN-277
1943. calcium hydrogenphosphate + H+ = calcium hydrogenphosphate + H+
   enzyme: no enzyme assigned
   note: natural substrates
   ids: MetaCyc TRANS-RXN-278
1944. zinc hydrogenphosphate + H+ = zinc hydrogenphosphate + H+
   enzyme: no enzyme assigned
   note: natural substrates
   ids: MetaCyc TRANS-RXN-279
1945. tellurite + H+ = tellurite + H+
   enzyme: no enzyme assigned
   note: natural substrates
   ids: MetaCyc TRANS-RXN-280
1946. L-isoleucine + H+ = L-isoleucine + H+
   enzyme: no enzyme assigned
   note: natural substrates
   ids: MetaCyc TRANS-RXN-281
1947. L-valine + H+ = L-valine + H+
   enzyme: no enzyme assigned
   note: natural substrates
   ids: MetaCyc TRANS-RXN-282
1948. hydrogen peroxide = hydrogen peroxide
   enzyme: no enzyme assigned
   note: natural substrates
   ids: MetaCyc TRANS-RXN-284,TRANS-RXN0-572
1949. L-cystine + H+ = L-cystine + H+
   enzyme: no enzyme assigned
   note: natural substrates
   ids: MetaCyc TRANS-RXN-285
1950. L,L-homocystine + H+ = L,L-homocystine + H+
   enzyme: no enzyme assigned
   note: natural substrates
   ids: MetaCyc TRANS-RXN-286
1951. H+ + L-proline = H+ + L-proline
   enzyme: no enzyme assigned
   note: natural substrates
   ids: MetaCyc TRANS-RXN-29
1952. Li+ + H+ = Li+ + H+
   enzyme: no enzyme assigned
   note: natural substrates
   ids: MetaCyc TRANS-RXN-292
1953. 1-lysophosphatidylethanolamine = 1-lysophosphatidylethanolamine
   enzyme: no enzyme assigned
   note: natural substrates
   ids: MetaCyc TRANS-RXN-294
1954. lysophosphatidylglycerol = lysophosphatidylglycerol
   enzyme: no enzyme assigned
   note: natural substrates
   ids: MetaCyc TRANS-RXN-295
1955. iron(III)-coprogen + ATP + H2O = iron(III)-coprogen + ADP + phosphate + H+
   enzyme: no enzyme assigned
   note: natural substrates
   ids: MetaCyc TRANS-RXN-297
1956. fumarate + H+ = fumarate + H+
   enzyme: no enzyme assigned
   note: natural substrates
   ids: MetaCyc TRANS-RXN-299,TRANS-RXN0-553
1957. H+ + glycine betaine = H+ + glycine betaine
   enzyme: no enzyme assigned
   note: natural substrates
   ids: MetaCyc TRANS-RXN-29A
1958. H+ + K+ = H+ + K+
   enzyme: no enzyme assigned
   note: natural substrates
   ids: MetaCyc TRANS-RXN-3,TRANS-RXN-42
1959. succinate + H+ = succinate + H+
   enzyme: no enzyme assigned
   note: natural substrates
   ids: MetaCyc TRANS-RXN-300
1960. H+ + xanthosine = H+ + xanthosine
   enzyme: no enzyme assigned
   note: natural substrates
   ids: MetaCyc TRANS-RXN-31
1961. hydrogen sulfide = hydrogen sulfide
   enzyme: no enzyme assigned
   note: natural substrates
   ids: MetaCyc TRANS-RXN-310
1962. D-alanine + H+ = D-alanine + H+
   enzyme: no enzyme assigned
   note: natural substrates
   ids: MetaCyc TRANS-RXN-313
1963. 3-O-L-lysyl-1-O-phosphatidylglycerol = 3-O-L-lysyl-1-O-phosphatidylglycerol
   enzyme: no enzyme assigned
   note: natural substrates
   ids: MetaCyc TRANS-RXN-317
1964. L-canavanine = L-canavanine
   enzyme: no enzyme assigned
   note: natural substrates
   ids: MetaCyc TRANS-RXN-325
1965. phosphate + D-glucopyranose 6-phosphate = D-glucopyranose 6-phosphate + phosphate
   enzyme: no enzyme assigned
   note: natural substrates
   ids: MetaCyc TRANS-RXN-33
1966. S-sulfo-L-cysteine + H+ = S-sulfo-L-cysteine + H+
   enzyme: no enzyme assigned
   note: natural substrates
   ids: MetaCyc TRANS-RXN-330
1967. pyruvate + H+ = pyruvate + H+
   enzyme: no enzyme assigned
   note: natural substrates
   ids: MetaCyc TRANS-RXN-335
1968. K+ + H+ = K+ + H+
   enzyme: no enzyme assigned
   note: natural substrates
   ids: MetaCyc TRANS-RXN-336
1969. dequalinium + H+ = dequalinium + H+
   enzyme: no enzyme assigned
   note: natural substrates
   ids: MetaCyc TRANS-RXN-337
1970. ethidium + H+ = ethidium + H+
   enzyme: no enzyme assigned
   note: natural substrates
   ids: MetaCyc TRANS-RXN-338,TRANS-RXN-344,TRANS-RXN-359
1971. carbonylcyanide m-chlorophenylhydrazone + H+ = carbonylcyanide m-chlorophenylhydrazone + H+
   enzyme: no enzyme assigned
   note: natural substrates
   ids: MetaCyc TRANS-RXN-339,TRANS-RXN-364
1972. bicozamycin + H+ = bicozamycin + H+
   enzyme: no enzyme assigned
   note: natural substrates
   ids: MetaCyc TRANS-RXN-340
1973. chloramphenicol + H+ = chloramphenicol + H+
   enzyme: no enzyme assigned
   note: natural substrates
   ids: MetaCyc TRANS-RXN-341
1974. fosfomycin + H+ = fosfomycin + H+
   enzyme: no enzyme assigned
   note: natural substrates
   ids: MetaCyc TRANS-RXN-342
1975. Zn2+ + H+ = Zn2+ + H+
   enzyme: no enzyme assigned
   note: natural substrates
   ids: MetaCyc TRANS-RXN-346,TRANS-RXN-423
1976. norfloxacin + Na+ = norfloxacin + Na+
   enzyme: no enzyme assigned
   note: natural substrates
   ids: MetaCyc TRANS-RXN-347
1977. tetraphenylphosphonium + Na+ = tetraphenylphosphonium + Na+
   enzyme: no enzyme assigned
   note: natural substrates
   ids: MetaCyc TRANS-RXN-348